Pathway figure: Blood brain barrier disruption in cerebral malaria: Beyond endothelial cell activation
Paper: Blood brain barrier disruption in cerebral malaria: Beyond endothelial cell activation. Arnulfo Tunon-Ortiz, et al. PLoS Pathog. 2019 Jun;15(6):e1007786. PMC6597102, F2
Possible Homo sapiens genes, matched automatically to the figure's text: LTA, CXCL10, CCL2, ICAM1, LTBR, C5, CDH5, CTNNB1, PDGFB, CDH2, PDGFRB, IL1B, SHH, APOE, BDNF, GDNF

Caption: Surface adhesion molecule ICAM-1 and EPCR are known molecules facilitating binding of PfEMP-1 expressed on iRBCs. Induction of a signaling cascade triggers the transcription of TNF family members and chemokines. Binding of TNFR-2 and LT-βR activates the NF-κB pathway, inducing the CXCL10 and CCL2 recruit immune cells, such as CD8+ T cells. Barrier integrity is maintained by tight junction proteins (claudins and occludins) and adherens junction proteins (cadherins and catenins). Pericytes are recruited and maintained at the BBB by the PDGFβ-PDGFRβ signaling axis. Pericyte production of TGF-β promotes adhesion of endothelial cells to the basement membrane via induction of N-cadherin and up-regulates claudin-5 as well as down-regulates the inflammatory capacity of astrocytes. apoE is hypothesized to down-regulate pericyte-induced regulation of endothelial cell tight junctions. Astrocytes can be pro-inflammatory, secreting a variety of cytokine and chemokines that include CXCL10, CCL2, IL-6, IL-1β, IFNs, and growth factors such as VEGF. The expression of cytokine receptors such as the IL-6R/gp130 complex and IFNAR facilitate responses of astrocytes in the context of an inflammatory response. During inflammation, astrocytes form a physical barrier at the BBB via claudin 1/4 in a structure called the glial limitans perivascularis, which regulates immune cell and molecule trafficking. Astrocytes are implicated in regulating BBB integrity via Ang-I/II derived from secreted angiotensinogen. Ang-II promotes the formation and maintenance of endothelial tight junctions via binding to the AT-1 expressed on endothelial cells. SHH is also secreted from astrocytes and has been shown to up-regulate occludin and claudin-5 on BMECs by signaling through the PTCH1 receptor. BDNF and GDNF are important for growth and survival factors secreted from astrocytes, and BDNF is reported to be reduced in the peripheral blood stream of CM patients. Ang-I/II, angiopoietin-I/II; apoE, apolipoprotein E; AT-1, angiotensin II receptor type 1; BBB, blood brain barrier; BDNF, brain-derived neurotrophic factor; BMEC, brain microvascular endothelial cell; CCL2, C-C Motif Chemokine Ligand 2; CD8+, cluster of differentiation 8+; CM, cerebral malaria; CXCL10, chemokines interferon-γ inducible protein 10 kDa; EPCR, endothelial protein C receptor; GDNF, glial cell line-derived neurotrophic factor; gp130, glycoprotein 130 kDa; ICAM-1, intercellular adhesion molecule 1; IFN, interferon; IFNAR, IFN-α receptor; IL, interleukin; IL-6R, interleukin-5 receptor; iRBC, infected red blood cell; LT-α, lymphotoxin-α; LT-βR, lymphotoxin-β receptor; NF-κB, nuclear factor kappa-light-chain-enhancer of activated B cells; PDGFβ, platelet-derived growth factor-β; PDGFRβ, platelet-derived growth factor subunit B receptor; PfEMP-1, Plasmodium falciparum erythrocyte membrane protein 1; PTCH1, Patched; SHH, Sonic hedgehog; TGF-β, transforming growth factor-β; TNF, tumor necrosis factor; TNF-α, tumor necrosis factor-α; TNFR-2, TNF receptor 2; VE-cadherin, vascular-endothelial cadherin; VEGF, vascular endothelial cell growth factor.
